STK17B
Organism: Homo sapiens
Identifier: O94768
Protein name: Serine/threonine-protein kinase 17B

Regulation collected from pathway and interaction resources:
- STK17B (Serine/threonine-protein kinase 17B) acts on STK17B [HPRD, Kinexus, iPTMnet; PMID 9786912, 17182616]
- PRKCG (Protein kinase C gamma type) inhibits STK17B [SIGNOR, iPTMnet; PMID 18084041]
- PRKD1 (Serine/threonine-protein kinase D1) activates STK17B [SIGNOR; PMID 21148796]
- AR (Androgen receptor) regulates transcription of STK17B [HTRIdb; PMID 20610535]
- FOXP3 (Forkhead box protein P3) regulates transcription of STK17B [HTRIdb; PMID 20554955]
- Phosphorylation at Ser10 by STK17B [KEA, RLIMS-P; PMID 17182616, 24133495]
- Phosphorylation at Ser12 by STK17B [KEA, RLIMS-P; PMID 17182616, 24133495]
- Phosphorylation at Ser328 by STK17B [KEA; PMID 17182616]
- Phosphorylation at Thr333 by STK17B [KEA; PMID 17182616]
- Phosphorylation at Ser348 by STK17B [KEA; PMID 17182616]
- Phosphorylation at Ser351 by PRKCG [SIGNOR; PMID 18084041]; STK17B [KEA; PMID 17182616]

Intercellular roles and location: intracellular, plasma membrane, receptor